# probable carbohydrate kinase (PA1487)

Organism: Pseudomonas aeruginosa PAO1
Location: Cytoplasmic
General function: carbohydrate metabolic process
Specific function: phosphotransferase activity, alcohol group as acceptor

## Gene Ontology
Function: phosphotransferase activity, alcohol group as acceptor
Process: carbohydrate metabolic process